Organism: Staphylococcus aureus (strain JH9)

Sub-pathway: acetyl-CoA from acetate
Step 1 of 2: Acetate kinase, gene ackA (SaurJH9_1767), UniProt A5ITN4, EC 2.7.2.1
  acetate + ATP = acetyl phosphate + ADP [RHEA:11352]
  Cofactors: Mg(2+), Mn(2+)
  Location: Cytoplasm
  Evidence for the pathway: by sequence model

Pathway: acetyl-CoA biosynthesis (metabolic intermediate biosynthesis) in Staphylococcus aureus (strain JH9).
